UDP-N-acetylglucosaminyltransferase subunits
Organism: Homo sapiens
Source: HGNC, mainclass

Members (2):
- ALG13, ALG14